Complexes between photoactivated rhodopsin and transducin: progress and questions
Complexes between photoactivated rhodopsin and transducin: progress and questions. Beata JASTRZEBSKA, et al. Biochem J. ;428(1):1-10. PMC2875673, F1

Light causes transition of dark state Rho to activated Rho* that binds heterotrimeric GtαGDPβγ. This binding induces GDP release from the Gt nucleotide-binding pocket and formation of the transient nucleotide-free Rho*–Gtαeβγ complex. Uptake of GTP then leads to formation of the Rho*–GtαGTPβγ complex with subsequent release and dissociation of GtαGTP and Gtβγ from Rho*. Free Rho* then decays to opsin and all-trans-retinal. Subsequent uptake of 11-cis-retinal completes the cycle by regenerating Rho.
